Jerby2010_Liver_Metabolism (BioModels MODEL1009150002): Oxidative Phosphorylation (part 1 of 3)
Organism: an unnamed organism
6 reactions and 117 genes.

1. ATP synthase (four protons for one ATP), EC 3.6.3.14
   ADP [mitochondrion] + 4 H+ [cytoplasm] + Phosphate [mitochondrion] => ATP [mitochondrion] + H2O [mitochondrion] + 3 H+ [mitochondrion]
   Genes: (498.2 and 509.1 and 513.2 and 506.1 and 514.1 or 513.1 and 506.1 and 498.3 and 509.2 and 514.1 or 513.2 and 498.1 and 506.1 and 509.2 and 514.1 or 513.1 and 509.1 and 506.1 and 498.3 and 514.1 or 513.1 and 509.1 and 498.1 and 514.2 and 506.1 or 513.1 and 514.2 and 506.1 and 498.3 and 509.2 or 513.1 and 509.1 and 498.1 and 506.1 and 514.1 or 513.1 and 509.1 and 514.2 and 506.1 and 498.3 or 513.2 and 506.1 and 498.3 and 509.2 and 514.1 or 498.2 and 513.2 and 514.2 and 506.1 and 509.2 or 513.1 and 498.2 and 506.1 and 509.2 and 514.1 or 513.1 and 498.1 and 514.2 and 506.1 and 509.2 or 509.1 and 513.2 and 498.1 and 506.1 and 514.1 or 513.1 and 498.2 and 509.1 and 506.1 and 514.1 or 498.2 and 509.1 and 513.2 and 514.2 and 506.1 or 509.1 and 513.2 and 514.2 and 506.1 and 498.3 or 513.1 and 498.2 and 514.2 and 506.1 and 509.2 or 498.2 and 513.2 and 506.1 and 509.2 and 514.1 or 513.2 and 498.1 and 514.2 and 506.1 and 509.2 or 509.1 and 513.2 and 498.1 and 514.2 and 506.1 or 513.2 and 514.2 and 506.1 and 498.3 and 509.2 or 509.1 and 513.2 and 506.1 and 498.3 and 514.1 or 513.1 and 498.2 and 509.1 and 514.2 and 506.1 or 513.1 and 498.1 and 506.1 and 509.2 and 514.1) and (4905.1 and 515.3 and 10476.2 and 521.1 and 10632.1 and 517.2 and 522.5 and 9551.2 or 10632.1 and 10476.1 and 4905.1 and 9551.3 and 517.2 and 521.1 and 522.3 and 515.1 or 10632.1 and 4905.1 and 10476.1 and 516.1 and 9551.2 and 522.3 and 521.1 and 515.1 or 518.3 and 4905.1 and 10476.2 and 515.2 and 521.1 and 10632.1 and 9551.3 and 522.4 or 10632.1 and 518.3 and 4905.1 and 10476.1 and 522.2 and 9551.1 and 521.1 and 515.1 or 10632.1 and 4905.1 and 10476.1 and 9551.1 and 517.2 and 522.4 and 521.1 and 515.1 or 4905.1 and 522.2 and 9551.1 and 10476.2 and 521.1 and 516.2 and 515.1 and 10632.1 or 10632.1 and 4905.1 and 10476.1 and 9551.1 and 515.2 and 522.4 and 521.1 and 518.1 or 10632.1 and 4905.1 and 10476.1 and 522.2 and 517.2 and 515.2 and 9551.2 and 521.1 or 4905.1 and 515.3 and 10476.2 and 522.1 and 521.1 and 10632.1 and 517.2 and 9551.3 or 4905.1 and 9551.1 and 515.3 and 10476.2 and 522.1 and 521.1 and 518.1 and 10632.1 or 4905.1 and 10476.2 and 521.1 and 516.2 and 515.1 and 10632.1 and 9551.3 and 522.5 or 10632.1 and 517.1 and 4905.1 and 10476.1 and 515.3 and 9551.2 and 522.3 and 521.1 or 518.3 and 4905.1 and 10476.2 and 515.2 and 521.1 and 10632.1 and 9551.2 and 522.3 or 10632.1 and 4905.1 and 516.1 and 9551.1 and 515.3 and 10476.2 and 522.4 and 521.1 or 4905.1 and 9551.1 and 10476.2 and 521.1 and 515.1 and 10632.1 and 522.5 and 518.2 or 10632.1 and 517.1 and 4905.1 and 10476.1 and 515.3 and 9551.3 and 522.3 and 521.1 or 10632.1 and 4905.1 and 10476.1 and 516.1 and 515.3 and 9551.3 and 522.4 and 521.1 or 10632.1 and 4905.1 and 10476.1 and 516.1 and 522.2 and 515.3 and 9551.2 and 521.1 or 518.3 and 4905.1 and 9551.1 and 10476.2 and 522.1 and 521.1 and 515.1 and 10632.1 or 10632.1 and 4905.1 and 10476.1 and 516.1 and 515.3 and 522.5 and 9551.2 and 521.1 or 10632.1 and 518.3 and 4905.1 and 10476.1 and 515.3 and 522.5 and 9551.2 and 521.1 or 10632.1 and 4905.1 and 10476.1 and 516.1 and 522.2 and 9551.2 and 521.1 and 515.1 or 10632.1 and 4905.1 and 10476.1 and 515.3 and 9551.3 and 522.4 and 521.1 and 518.1 or 4905.1 and 10476.2 and 515.2 and 521.1 and 518.1 and 10632.1 and 9551.2 and 522.4 or 10632.1 and 4905.1 and 10476.1 and 9551.1 and 517.2 and 515.2 and 522.1 and 521.1 or 10632.1 and 4905.1 and 10476.1 and 516.1 and 9551.1 and 522.5 and 521.1 and 515.1 or 10632.1 and 4905.1 and 10476.1 and 515.3 and 9551.2 and 522.3 and 521.1 and 518.1 or 4905.1 and 10476.2 and 515.2 and 522.1 and 521.1 and 10632.1 and 517.2 and 9551.3 or 10632.1 and 4905.1 and 10476.1 and 515.3 and 517.2 and 522.1 and 9551.2 and 521.1 or 518.3 and 4905.1 and 522.2 and 10476.2 and 521.1 and 515.1 and 10632.1 and 9551.2 or 10632.1 and 4905.1 and 10476.1 and 9551.1 and 522.4 and 521.1 and 516.2 and 515.1 or 518.3 and 10632.1 and 10476.1 and 4905.1 and 522.2 and 9551.2 and 521.1 and 515.1 or 10632.1 and 4905.1 and 10476.1 and 522.4 and 9551.2 and 521.1 and 518.1 and 515.1 or 517.1 and 4905.1 and 515.3 and 10476.2 and 521.1 and 10632.1 and 9551.2 and 522.3 or 518.3 and 4905.1 and 522.2 and 9551.1 and 10476.2 and 515.2 and 521.1 and 10632.1 or 4905.1 and 10476.2 and 515.2 and 521.1 and 518.1 and 10632.1 and 9551.3 and 522.3 or 10632.1 and 4905.1 and 10476.1 and 9551.3 and 517.2 and 515.2 and 522.3 and 521.1 or 517.1 and 4905.1 and 522.2 and 9551.1 and 10476.2 and 521.1 and 515.1 and 10632.1 or 4905.1 and 9551.1 and 10476.2 and 515.2 and 522.1 and 521.1 and 10632.1 and 517.2 or 4905.1 and 522.2 and 10476.2 and 521.1 and 516.2 and 515.1 and 10632.1 and 9551.2 or 517.1 and 4905.1 and 522.2 and 9551.1 and 10476.2 and 515.2 and 521.1 and 10632.1 or 10632.1 and 4905.1 and 10476.1 and 9551.2 and 522.3 and 521.1 and 516.2 and 515.1 or 10632.1 and 4905.1 and 10476.1 and 522.2 and 515.3 and 9551.2 and 521.1 and 518.1 or 4905.1 and 10476.2 and 521.1 and 515.1 and 10632.1 and 517.2 and 522.5 and 9551.2 or 10632.1 and 4905.1 and 10476.1 and 9551.1 and 515.2 and 522.5 and 518.2 and 521.1 or 10632.1 and 4905.1 and 10476.1 and 9551.3 and 517.2 and 522.5 and 521.1 and 515.1 or 10632.1 and 4905.1 and 10476.1 and 515.3 and 9551.3 and 517.2 and 522.4 and 521.1 or 4905.1 and 515.3 and 10476.2 and 522.1 and 521.1 and 516.2 and 10632.1 and 9551.2 or 10632.1 and 518.3 and 4905.1 and 10476.1 and 9551.1 and 515.2 and 522.4 and 521.1 or 10632.1 and 4905.1 and 10476.1 and 516.1 and 522.2 and 9551.1 and 515.2 and 521.1 or 10632.1 and 518.3 and 4905.1 and 10476.1 and 9551.3 and 522.4 and 521.1 and 515.1 or 4905.1 and 10476.2 and 521.1 and 518.1 and 515.1 and 10632.1 and 9551.2 and 522.4 or 4905.1 and 10476.2 and 522.1 and 521.1 and 515.1 and 10632.1 and 517.2 and 9551.2 or 4905.1 and 10476.2 and 515.2 and 521.1 and 10632.1 and 517.2 and 9551.2 and 522.4 or 10632.1 and 4905.1 and 10476.1 and 9551.1 and 522.1 and 521.1 and 518.1 and 515.1 or 10632.1 and 4905.1 and 516.1 and 10476.2 and 522.5 and 9551.2 and 521.1 and 515.1 or 10632.1 and 4905.1 and 10476.1 and 9551.1 and 522.4 and 518.2 and 521.1 and 515.1 or 4905.1 and 10476.2 and 515.2 and 522.1 and 521.1 and 516.2 and 10632.1 and 9551.2 or 10632.1 and 4905.1 and 10476.1 and 517.2 and 522.5 and 9551.2 and 521.1 and 515.1 or 10632.1 and 518.3 and 4905.1 and 10476.1 and 9551.1 and 515.3 and 522.3 and 521.1 or 518.3 and 4905.1 and 10476.2 and 521.1 and 515.1 and 10632.1 and 9551.3 and 522.5 or 4905.1 and 515.3 and 10476.2 and 521.1 and 518.1 and 10632.1 and 9551.3 and 522.5 or 10632.1 and 4905.1 and 10476.1 and 9551.1 and 515.2 and 522.4 and 518.2 and 521.1 or 10632.1 and 4905.1 and 10476.1 and 515.2 and 522.5 and 9551.2 and 521.1 and 518.1 or 10632.1 and 517.1 and 4905.1 and 10476.1 and 522.2 and 9551.3 and 521.1 and 515.1 or 518.3 and 4905.1 and 515.3 and 10476.2 and 521.1 and 10632.1 and 9551.3 and 522.4 or 10632.1 and 4905.1 and 10476.1 and 522.2 and 515.3 and 9551.3 and 521.1 and 516.2 or 10632.1 and 517.1 and 4905.1 and 10476.1 and 9551.1 and 515.3 and 522.5 and 521.1 or 4905.1 and 9551.1 and 10476.2 and 522.1 and 521.1 and 518.1 and 515.1 and 10632.1 or 10632.1 and 4905.1 and 10476.1 and 9551.1 and 515.3 and 522.5 and 521.1 and 518.1 or 10632.1 and 4905.1 and 10476.1 and 9551.3 and 515.2 and 522.3 and 521.1 and 518.1 or 10632.1 and 517.1 and 4905.1 and 10476.1 and 9551.3 and 522.4 and 521.1 and 515.1 or 10632.1 and 4905.1 and 516.1 and 9551.1 and 10476.2 and 522.4 and 521.1 and 515.1 or 10632.1 and 4905.1 and 10476.1 and 515.3 and 9551.3 and 522.1 and 521.1 and 516.2 or 10632.1 and 4905.1 and 10476.1 and 522.2 and 515.2 and 9551.2 and 518.2 and 521.1 or 517.1 and 4905.1 and 9551.1 and 515.3 and 10476.2 and 521.1 and 10632.1 and 522.4 or 4905.1 and 10476.2 and 515.2 and 521.1 and 516.2 and 10632.1 and 9551.2 and 522.4 or 4905.1 and 9551.1 and 10476.2 and 521.1 and 515.1 and 10632.1 and 518.2 and 522.4 or 10632.1 and 4905.1 and 516.1 and 9551.1 and 515.3 and 10476.2 and 522.1 and 521.1 or 10632.1 and 4905.1 and 10476.1 and 9551.1 and 517.2 and 522.5 and 521.1 and 515.1 or 4905.1 and 522.2 and 515.3 and 10476.2 and 521.1 and 518.1 and 10632.1 and 9551.2 or 10632.1 and 4905.1 and 10476.1 and 516.1 and 515.3 and 522.4 and 9551.2 and 521.1 or 517.1 and 4905.1 and 10476.2 and 515.2 and 521.1 and 10632.1 and 9551.3 and 522.5 or 10632.1 and 4905.1 and 10476.1 and 522.1 and 9551.2 and 518.2 and 521.1 and 515.1 or 10632.1 and 4905.1 and 10476.1 and 516.1 and 515.2 and 522.5 and 9551.2 and 521.1 or 10632.1 and 518.3 and 4905.1 and 10476.1 and 515.3 and 9551.3 and 522.3 and 521.1 or 4905.1 and 522.2 and 10476.2 and 515.2 and 521.1 and 10632.1 and 517.2 and 9551.3 or 4905.1 and 10476.2 and 515.2 and 522.1 and 521.1 and 10632.1 and 9551.3 and 518.2 or 10632.1 and 4905.1 and 10476.1 and 9551.1 and 515.3 and 522.1 and 518.2 and 521.1 or 10632.1 and 4905.1 and 10476.1 and 516.1 and 522.2 and 9551.3 and 515.2 and 521.1 or 10632.1 and 4905.1 and 10476.1 and 515.3 and 9551.3 and 522.4 and 521.1 and 516.2 or 10632.1 and 4905.1 and 10476.1 and 522.2 and 9551.2 and 521.1 and 516.2 and 515.1 or 518.3 and 4905.1 and 9551.1 and 10476.2 and 515.2 and 522.1 and 521.1 and 10632.1 or 10632.1 and 4905.1 and 10476.1 and 516.1 and 9551.1 and 515.3 and 522.3 and 521.1 or 10632.1 and 4905.1 and 10476.1 and 522.2 and 9551.1 and 515.3 and 517.2 and 521.1 or 4905.1 and 10476.2 and 515.2 and 521.1 and 518.1 and 10632.1 and 522.5 and 9551.2 or 10632.1 and 518.3 and 4905.1 and 10476.1 and 9551.1 and 515.2 and 522.1 and 521.1 or 517.1 and 4905.1 and 10476.2 and 521.1 and 515.1 and 10632.1 and 9551.3 and 522.4 or 10632.1 and 4905.1 and 10476.1 and 9551.2 and 522.3 and 521.1 and 518.1 and 515.1 or 10632.1 and 4905.1 and 10476.1 and 9551.3 and 522.5 and 518.2 and 521.1 and 515.1 or 10632.1 and 4905.1 and 10476.1 and 516.1 and 515.3 and 9551.2 and 522.3 and 521.1 or 4905.1 and 9551.1 and 10476.2 and 515.2 and 521.1 and 10632.1 and 517.2 and 522.3 or 10632.1 and 4905.1 and 10476.1 and 515.3 and 9551.3 and 522.5 and 521.1 and 518.1 or 10632.1 and 517.1 and 4905.1 and 10476.1 and 9551.1 and 515.2 and 522.1 and 521.1 or 10632.1 and 4905.1 and 10476.1 and 515.3 and 522.1 and 9551.2 and 521.1 and 516.2 or 4905.1 and 522.2 and 9551.1 and 10476.2 and 515.2 and 521.1 and 10632.1 and 517.2 or 518.3 and 4905.1 and 10476.2 and 515.2 and 521.1 and 10632.1 and 9551.2 and 522.4 or 517.1 and 4905.1 and 10476.2 and 521.1 and 515.1 and 10632.1 and 9551.2 and 522.3 or 10632.1 and 4905.1 and 10476.1 and 9551.1 and 515.3 and 517.2 and 522.1 and 521.1 or 10632.1 and 517.1 and 4905.1 and 10476.1 and 9551.1 and 522.3 and 521.1 and 515.1 or 4905.1 and 10476.2 and 521.1 and 516.2 and 515.1 and 10632.1 and 9551.2 and 522.3 or 518.3 and 4905.1 and 10476.2 and 515.2 and 521.1 and 10632.1 and 9551.3 and 522.5 or 10632.1 and 4905.1 and 10476.1 and 522.2 and 515.3 and 517.2 and 9551.2 and 521.1 or 10632.1 and 517.1 and 4905.1 and 10476.1 and 9551.1 and 515.3 and 522.4 and 521.1 or 518.3 and 4905.1 and 522.2 and 9551.1 and 10476.2 and 521.1 and 515.1 and 10632.1 or 10632.1 and 4905.1 and 10476.1 and 516.1 and 9551.3 and 522.5 and 521.1 and 515.1 or 10632.1 and 4905.1 and 10476.1 and 522.5 and 9551.2 and 521.1 and 516.2 and 515.1 or 4905.1 and 515.3 and 10476.2 and 521.1 and 10632.1 and 517.2 and 9551.2 and 522.4 or 10632.1 and 518.3 and 4905.1 and 10476.1 and 9551.1 and 515.2 and 522.3 and 521.1 or 517.1 and 4905.1 and 9551.1 and 10476.2 and 515.2 and 521.1 and 10632.1 and 522.3 or 10632.1 and 4905.1 and 516.1 and 10476.2 and 522.1 and 9551.2 and 521.1 and 515.1 or 10632.1 and 517.1 and 4905.1 and 10476.1 and 9551.1 and 515.3 and 522.3 and 521.1 or 4905.1 and 10476.2 and 515.2 and 522.1 and 521.1 and 10632.1 and 518.2 and 9551.2 or 10632.1 and 4905.1 and 516.1 and 9551.3 and 10476.2 and 515.2 and 522.1 and 521.1 or 10632.1 and 4905.1 and 10476.1 and 515.3 and 522.4 and 9551.2 and 521.1 and 518.1 or 10632.1 and 4905.1 and 10476.1 and 516.1 and 9551.1 and 515.2 and 522.3 and 521.1 or 4905.1 and 9551.1 and 10476.2 and 515.2 and 522.1 and 521.1 and 518.1 and 10632.1 or 10632.1 and 517.1 and 4905.1 and 10476.1 and 9551.3 and 515.2 and 522.5 and 521.1 or 10632.1 and 518.3 and 4905.1 and 10476.1 and 515.3 and 9551.3 and 522.4 and 521.1 or 10632.1 and 4905.1 and 10476.1 and 9551.1 and 515.3 and 522.3 and 521.1 and 518.1 or 10632.1 and 517.1 and 4905.1 and 10476.1 and 522.2 and 9551.1 and 515.3 and 521.1 or 10632.1 and 4905.1 and 10476.1 and 522.2 and 9551.1 and 517.2 and 521.1 and 515.1 or 4905.1 and 522.2 and 10476.2 and 521.1 and 515.1 and 10632.1 and 517.2 and 9551.2 or 10632.1 and 518.3 and 4905.1 and 10476.1 and 522.2 and 9551.1 and 515.2 and 521.1 or 4905.1 and 10476.2 and 521.1 and 515.1 and 10632.1 and 517.2 and 9551.3 and 522.5 or 4905.1 and 10476.2 and 515.2 and 522.1 and 521.1 and 518.1 and 10632.1 and 9551.3 or 517.1 and 4905.1 and 9551.1 and 10476.2 and 522.1 and 521.1 and 515.1 and 10632.1 or 10632.1 and 517.1 and 4905.1 and 10476.1 and 515.2 and 522.1 and 9551.2 and 521.1 or 4905.1 and 522.2 and 10476.2 and 515.2 and 521.1 and 516.2 and 10632.1 and 9551.2 or 10632.1 and 4905.1 and 10476.1 and 517.2 and 522.1 and 9551.2 and 521.1 and 515.1 or 4905.1 and 522.2 and 10476.2 and 515.2 and 521.1 and 518.1 and 10632.1 and 9551.3 or 4905.1 and 522.2 and 9551.1 and 515.3 and 10476.2 and 521.1 and 518.1 and 10632.1 or 10632.1 and 517.1 and 4905.1 and 10476.1 and 9551.3 and 515.2 and 522.4 and 521.1 or 10632.1 and 4905.1 and 10476.1 and 515.2 and 9551.2 and 518.2 and 522.3 and 521.1 or 10632.1 and 4905.1 and 516.1 and 9551.1 and 10476.2 and 515.2 and 522.5 and 521.1 or 10632.1 and 4905.1 and 10476.1 and 9551.1 and 518.2 and 522.3 and 521.1 and 515.1 or 10632.1 and 4905.1 and 515.3 and 522.2 and 10476.2 and 9551.2 and 521.1 and 516.2 or 10632.1 and 4905.1 and 10476.1 and 515.3 and 9551.3 and 522.1 and 518.2 and 521.1 or 4905.1 and 9551.1 and 10476.2 and 515.2 and 521.1 and 518.1 and 10632.1 and 522.4 or 10632.1 and 4905.1 and 10476.1 and 515.3 and 9551.3 and 518.2 and 522.3 and 521.1 or 10632.1 and 518.3 and 4905.1 and 10476.1 and 9551.1 and 522.1 and 521.1 and 515.1 or 10632.1 and 4905.1 and 516.1 and 9551.1 and 10476.2 and 522.3 and 521.1 and 515.1 or 518.3 and 4905.1 and 9551.1 and 515.3 and 10476.2 and 521.1 and 10632.1 and 522.5 or 10632.1 and 4905.1 and 10476.1 and 9551.3 and 515.2 and 522.5 and 518.2 and 521.1 or 10632.1 and 4905.1 and 10476.1 and 516.1 and 9551.1 and 515.2 and 522.1 and 521.1 or 10632.1 and 517.1 and 4905.1 and 10476.1 and 522.2 and 515.2 and 9551.2 and 521.1 or 518.3 and 4905.1 and 522.2 and 10476.2 and 515.2 and 521.1 and 10632.1 and 9551.2 or 10632.1 and 518.3 and 4905.1 and 10476.1 and 522.4 and 9551.2 and 521.1 and 515.1 or 10632.1 and 517.1 and 4905.1 and 10476.1 and 522.5 and 9551.2 and 521.1 and 515.1 or 10632.1 and 4905.1 and 516.1 and 522.2 and 9551.3 and 10476.2 and 521.1 and 515.1 or 10632.1 and 4905.1 and 10476.1 and 516.1 and 522.2 and 515.3 and 9551.3 and 521.1 or 10632.1 and 4905.1 and 10476.1 and 9551.1 and 515.3 and 522.4 and 521.1 and 518.1 or 518.3 and 4905.1 and 515.3 and 10476.2 and 521.1 and 10632.1 and 9551.3 and 522.3 or 10632.1 and 517.1 and 4905.1 and 10476.1 and 522.2 and 9551.1 and 515.2 and 521.1 or 10632.1 and 4905.1 and 10476.1 and 9551.1 and 515.2 and 522.1 and 521.1 and 516.2 or 4905.1 and 9551.1 and 515.3 and 10476.2 and 521.1 and 516.2 and 10632.1 and 522.4 or 4905.1 and 522.2 and 10476.2 and 521.1 and 518.1 and 515.1 and 10632.1 and 9551.3 or 10632.1 and 4905.1 and 10476.1 and 522.2 and 9551.1 and 515.2 and 518.2 and 521.1 or 10632.1 and 4905.1 and 10476.1 and 516.1 and 9551.1 and 515.3 and 522.1 and 521.1 or 4905.1 and 10476.2 and 522.1 and 521.1 and 515.1 and 10632.1 and 9551.3 and 518.2 or 10632.1 and 4905.1 and 10476.1 and 522.2 and 9551.3 and 515.2 and 521.1 and 518.1 or 10632.1 and 4905.1 and 10476.1 and 9551.1 and 517.2 and 515.2 and 522.5 and 521.1 or 517.1 and 4905.1 and 515.3 and 10476.2 and 522.1 and 521.1 and 10632.1 and 9551.2 or 10632.1 and 4905.1 and 10476.1 and 516.1 and 9551.1 and 522.3 and 521.1 and 515.1 or 4905.1 and 522.2 and 9551.1 and 10476.2 and 521.1 and 518.1 and 515.1 and 10632.1 or 10632.1 and 4905.1 and 10476.1 and 515.2 and 9551.2 and 522.3 and 521.1 and 516.2 or 4905.1 and 9551.1 and 515.3 and 10476.2 and 521.1 and 518.1 and 10632.1 and 522.3 or 517.1 and 4905.1 and 515.3 and 10476.2 and 521.1 and 10632.1 and 9551.3 and 522.5 or 4905.1 and 9551.1 and 10476.2 and 515.2 and 522.1 and 521.1 and 10632.1 and 518.2 or 517.1 and 4905.1 and 10476.2 and 521.1 and 515.1 and 10632.1 and 522.5 and 9551.2 or 10632.1 and 518.3 and 4905.1 and 10476.1 and 515.3 and 522.4 and 9551.2 and 521.1 or 10632.1 and 4905.1 and 10476.1 and 522.2 and 9551.2 and 521.1 and 518.1 and 515.1 or 4905.1 and 515.3 and 10476.2 and 521.1 and 10632.1 and 517.2 and 9551.2 and 522.3 or 10632.1 and 4905.1 and 516.1 and 515.3 and 10476.2 and 522.4 and 9551.2 and 521.1 or 4905.1 and 10476.2 and 515.2 and 521.1 and 516.2 and 10632.1 and 9551.2 and 522.3 or 10632.1 and 4905.1 and 10476.1 and 9551.1 and 515.3 and 522.1 and 521.1 and 516.2 or 518.3 and 4905.1 and 522.2 and 10476.2 and 515.2 and 521.1 and 10632.1 and 9551.3 or 4905.1 and 10476.2 and 521.1 and 516.2 and 515.1 and 10632.1 and 9551.2 and 522.4 or 4905.1 and 10476.2 and 515.2 and 521.1 and 10632.1 and 9551.3 and 518.2 and 522.4 or 4905.1 and 10476.2 and 515.2 and 521.1 and 516.2 and 10632.1 and 9551.3 and 522.5 or 4905.1 and 10476.2 and 515.2 and 521.1 and 10632.1 and 517.2 and 522.5 and 9551.2 or 10632.1 and 4905.1 and 10476.1 and 9551.3 and 515.2 and 522.1 and 521.1 and 516.2 or 10632.1 and 517.1 and 4905.1 and 10476.1 and 515.3 and 9551.3 and 522.1 and 521.1 or 4905.1 and 10476.2 and 521.1 and 515.1 and 10632.1 and 518.2 and 9551.2 and 522.3 or 4905.1 and 10476.2 and 521.1 and 515.1 and 10632.1 and 517.2 and 9551.2 and 522.4 or 10632.1 and 4905.1 and 10476.1 and 522.2 and 515.3 and 9551.3 and 518.2 and 521.1 or 4905.1 and 10476.2 and 521.1 and 515.1 and 10632.1 and 517.2 and 9551.2 and 522.3 or 10632.1 and 4905.1 and 10476.1 and 522.1 and 9551.2 and 521.1 and 516.2 and 515.1 or 518.3 and 4905.1 and 9551.1 and 10476.2 and 515.2 and 521.1 and 10632.1 and 522.3 or 10632.1 and 517.1 and 4905.1 and 10476.1 and 515.3 and 9551.3 and 522.5 and 521.1 or 4905.1 and 522.2 and 10476.2 and 515.2 and 521.1 and 10632.1 and 517.2 and 9551.2 or 10632.1 and 518.3 and 4905.1 and 10476.1 and 9551.3 and 515.2 and 522.3 and 521.1 or 4905.1 and 10476.2 and 521.1 and 516.2 and 515.1 and 10632.1 and 9551.3 and 522.3 or 517.1 and 4905.1 and 10476.2 and 522.1 and 521.1 and 515.1 and 10632.1 and 9551.3 or 518.3 and 4905.1 and 515.3 and 10476.2 and 522.1 and 521.1 and 10632.1 and 9551.3 or 10632.1 and 4905.1 and 10476.1 and 517.2 and 515.2 and 522.4 and 9551.2 and 521.1 or 4905.1 and 515.3 and 10476.2 and 522.1 and 521.1 and 518.1 and 10632.1 and 9551.3 or 517.1 and 4905.1 and 10476.2 and 515.2 and 521.1 and 10632.1 and 9551.3 and 522.4 or 10632.1 and 4905.1 and 10476.1 and 9551.3 and 522.5 and 521.1 and 516.2 and 515.1 or 517.1 and 4905.1 and 10476.2 and 521.1 and 515.1 and 10632.1 and 9551.3 and 522.3 or 10632.1 and 4905.1 and 10476.1 and 515.3 and 9551.3 and 517.2 and 522.1 and 521.1 or 4905.1 and 522.2 and 9551.1 and 10476.2 and 521.1 and 515.1 and 10632.1 and 518.2 or 518.3 and 4905.1 and 9551.1 and 10476.2 and 521.1 and 515.1 and 10632.1 and 522.5 or 10632.1 and 4905.1 and 10476.1 and 9551.3 and 518.2 and 522.3 and 521.1 and 515.1 or 4905.1 and 515.3 and 10476.2 and 521.1 and 518.1 and 10632.1 and 9551.2 and 522.4 or 518.3 and 4905.1 and 522.2 and 515.3 and 10476.2 and 521.1 and 10632.1 and 9551.2 or 10632.1 and 4905.1 and 10476.1 and 516.1 and 522.2 and 9551.1 and 515.3 and 521.1 or 10632.1 and 4905.1 and 516.1 and 9551.3 and 10476.2 and 515.2 and 522.3 and 521.1